# MIA2-MIA3-PREB complex

Organism: Homo sapiens
Source: CORUM
Cell line: HeLa cells
Purification: coimmunoprecipitation
Reference: PMID 27413011

TANGO1 (L) is an integral membrane protein that binds to collagen and the coatomer of vesicles and is necessary for collagen secretion from the ER. The short isoform of TANGO1 (TANGO1S), lacking the collagen-binding domain, was found that it was independently required for collagen export from the ER. Each of the TANGO1 isoforms forms a stable protein complex with factors involved in collagen secretion: TANGO1L/cTAGE5/Sec12 (900 kDa) and TANGO1S/cTAGE5/Sec12 (700 kDa). TANGO1S and TANGO1L seemed to be interchangeable in exporting collagen from the ER. It was suggested that mammalian ER exit sites possess two different-sized membrane-bound macromolecular complexes that specifically function in large-cargo export from the ER (PMID:27413011). TANGO1S is the short splice variant of MIA3 (TANGOS) (Q5JRA6-4).

Subunits (3):
- MIA2 (MIA SH3 domain ER export factor 2): Melanoma inhibitory activity protein 2
- MIA3 (MIA SH3 domain ER export factor 3): Transport and Golgi organization protein 1 homolog
- PREB (prolactin regulatory element binding): Guanine nucleotide-exchange factor SEC12

Synonyms: TANGO1S-cTAGE5-SEC12 complex
Functions: endoplasmic reticulum to Golgi vesicle-mediated transport; vesicle-mediated transport
